A lipid-related gene of Mus musculus (LIPID MAPS Proteome Database).

EC Number: 2.8.3.5
Catalytic Activity: Succinyl-CoA + a 3-oxo acid = succinate + a 3- oxoacyl-CoA. {ECO:0000255 PROSITE-ProRule:PRU10034}.
Function: Key enzyme for ketone body catabolism. Transfers the CoA moiety from succinate to acetoacetate. Formation of the enzyme-CoA intermediate proceeds via an unstable anhydride species formed between the carboxylate groups of the enzyme and substrate (By similarity). Probably play and important roles in the energy metabolism of spermatozoa. {ECO:0000250}.
Pathway: Ketone metabolism; succinyl-CoA degradation; acetoacetyl- CoA from succinyl-CoA: step 1/1.
Similarity: Belongs to the 3-oxoacid CoA-transferase family. {ECO:0000305}.
Subcellular Location: Mitochondrion {ECO:0000250}.
Subunit: Homodimer. {ECO:0000250}.
KEGG pathways: Butanoate metabolism; Synthesis and degradation of ketone bodies; Valine, leucine and isoleucine degradation
BioCyc pathways: ketolysis
GO function: 3-oxoacid CoA-transferase activity (IDA)
GO process: cellular ketone body metabolic process (IDA); ketone body catabolic process (IEA); succinyl-CoA metabolic process (ISA)
GO component: mitochondrion (IDA)
Domains: 3-oxoacid CoA-transferase, subunit A; 3-oxoacid CoA-transferase, subunit B; 3-oxoacid_CoA-transferase; Coenzyme A transferase active site; Coenzyme A transferase binding site; Coenzyme A transferase family I

Name of this entry: Oxct2a, 3-oxoacid CoA transferase 2A (Mus musculus).